Organism: Rattus norvegicus
Source: PhosphoSitePlus regulatory sites

Modified sites with a known effect (2):
- S552 phosphorylation: AEGERRGsLAFIRSP | function: molecular association, regulation; intracellular localization; activity, inhibited | protein binding: SYT1 (induced) | PMID 11937500; 15687252; 19926819; 20630932; 21593184; 23235337; 24666699; 25656367; 33476711; 33868007; 9933588
- S605 phosphorylation: SLEQRRRsIRDTEDM | function: molecular association, regulation; intracellular localization; activity, inhibited | protein binding: SYT1 (induced) | PMID 11937500; 19926819; 21593184; 9933588

Protein: Slc9a3 (solute carrier family 9 member A3)
Protein type: Membrane protein, integral; Membrane protein, multi-pass; Transporter; Transporter, SLC family
UniProt: P26433
